fructan degradation locus of Bacteroides ovatus (PUL0425)
=========================================================

Experimentally studied polysaccharide utilization locus (dbCAN-PUL).
Substrate: fructan
Direction: degradation
Organism: Bacteroides ovatus
Genome: AAXF02000053.1, 430410-446578
Loci: BACOVA_04497-BACOVA_04507
Evidence: microarray
PMID: 22205877
CAZyme families: GH32,GH91
Paper: Recognition and degradation of plant cell wall polysaccharides by two human gut symbionts. 22205877, PLoS Biol. 2011 Dec;9(12):e1001221. doi: 10.1371/journal.pbio.1001221. Epub 2011 Dec 20.

Symbiotic bacteria inhabiting the human gut have evolved under intense pressure to utilize complex carbohydrates, primarily plant cell wall glycans in our diets. These polysaccharides are not digested by human enzymes, but are processed to absorbable short chain fatty acids by gut bacteria. The Bacteroidetes, one of two dominant bacterial phyla in the adult gut, possess broad glycan-degrading abilities. These species use a series of membrane protein complexes, termed Sus-like systems, for catabolism of many complex carbohydrates. However, the role of these systems in degrading the chemically diverse repertoire of plant cell wall glycans remains unknown. Here we show that two closely related human gut Bacteroides, B. thetaiotaomicron and B. ovatus, are capable of utilizing nearly all of the major plant and host glycans, including rhamnogalacturonan II, a highly complex polymer thought to be recalcitrant to microbial degradation. Transcriptional profiling and gene inactivation experiments revealed the identity and specificity of the polysaccharide utilization loci (PULs) that encode individual Sus-like systems that target various plant polysaccharides. Comparative genomic analysis indicated that B. ovatus possesses several unique PULs that enable degradation of hemicellulosic polysaccharides, a phenotype absent from B. thetaiotaomicron. In contrast, the B. thetaiotaomicron genome has been shaped by increased numbers of PULs involved in metabolism of host mucin O-glycans, a phenotype that is undetectable in B. ovatus. Binding studies of the purified sensor domains of PUL-associated hybrid two-component systems in conjunction with transcriptional analyses demonstrate that complex oligosaccharides provide the regulatory cues that induce PUL activation and that each PUL is highly specific for a defined cell wall polymer. These results provide a view of how these species have diverged into different carbohydrate niches by evolving genes that target unique suites of available polysaccharides, a theme that likely applies to disparate bacteria from the gut and other habitats.

Genes in order:

BACOVA_04497, 1-105 (-): hypothetical protein
BACOVA_04498, 339-1226 (-): signal transduction protein, PfkB
BACOVA_04500, 1262-2428 (-): transporter, TC 2.A.1.7.17
BACOVA_04499, 2428-2541 (+): hypothetical protein
BACOVA_04501, 2988-4835 (-): CAZyme, GH32
BACOVA_04502, 4961-6913 (-): CAZyme, GH91
BACOVA_04503, 6951-8081 (-): CAZyme, GH91
BACOVA_04504, 8104-9861 (-): SusD family protein
BACOVA_04505, 9886-12969 (-): transporter, TC 1.B.14.6.1
BACOVA_04506, 13246-14118 (+): aldose 1-epimerase
BACOVA_04507, 14289-16169 (-): CAZyme, GH32